Pathway figure: High-throughput visual screening method for p-hydroxybenzoate hydroxylase to increase phenolic compounds biosynthesis
Paper: A high-throughput visual screening method for p-hydroxybenzoate hydroxylase to increase phenolic compounds biosynthesis. Zhenya Chen, et al. Biotechnol Biofuels Bioprod. 2022;15:43. PMC9063093, F4
Possible Homo sapiens genes, matched automatically to the figure's text: DHPS, PIEZO1, LNCAROD, MTCO2P12, PAEP, PREP, PTPN22, PDC, PNKD

Caption: The de novo biosynthetic pathway of GA and pyrogallol. Black-colored arrows indicate the native pathways in E. coli; blue colored arrow indicates the heterologous steps; yellow-colored arrow indicates side-reaction step. PEP, phosphoenolpyruvate; E4P, D-erythrose 4-phosphate; DAHP, 3-deoxy-D-arabinoheptulosonate 7-phosphate; DHS 3-dehydroshikimate; 3,4-DHBA, 3,4-dihydroxybenzoic acid; GA, gallic acid; PpsA, phosphoenolpyruvate synthetase; TktA, transketolase; AroG, 2-dehydro-3-deoxyphosphoheptonate aldolase; AroD, 3-dehydroquinate dehydratase; AroE, shikimate dehydrogenase; YdiB, quinate/shikimate dehydrogenase; AroZ, 3-dehydroshikimate dehydratase; AroL, shikimate kinase II; UbiC, chorismate lyase; PobA mutant, p-hydroxybenzoate hydroxylase with mutations; PDC, 3,4-dihydroxybenzoic acid decarboxylase
